Organism: Homo sapiens
Source: DisGeNet, disease

Members (2):
1. GATA1, Mgu

Category: Deficiency of Uroporphyrinogen III Synthase